3-methyl-4-nitrocatechol (cpd25576) in ModelSEED biochemistry

formula C7H7NO4, charge 0, mass 169.0; SMILES Cc1c([N+](=O)[O-])ccc(O)c1O; InChIKey IDTXJDQVEWSWDD-UHFFFAOYSA-N

Synonyms: 3-methyl-4-nitro-1,2-benzenediol; 3-methyl-4-nitrobenzene-1,2-diol; 3M4NC

MetaCyc CPD-9142; ChEBI 142280

Formed in:
- NADH + O2 + H+ + 2,6-DNT => NAD + Nitrite + 3-methyl-4-nitrocatechol (rxn25172)
Consumed in:
- O2 + 3-methyl-4-nitrocatechol => H+ + 2-hydroxy-5-nitro-6-oxohepta-2,4-dienoate (rxn25173)